Curated chemical-gene interactions, Comparative Toxicogenomics Database
Organism: Bos taurus

Interactions in context:
- LPO protein affects the metabolism of and results in increased activity of the compound (PMID 15885895)

Compound: 3-aminobenzanthrone (MeSH C475568)
